Acrylamides
Homo sapiens, Comparative Toxicogenomics Database, MeSH D000178

Acrylamides analog binds to protein:
- PYGL (PMID 18723356)

Acrylamides analog results in decreased activity of protein:
- PYGL (PMID 18723356)
